Pathway figure: NFAT Proteins: Emerging Roles in Cancer Progression
Paper: NFAT Proteins: Emerging Roles in Cancer Progression. Maria Mancini, et al. Nat Rev Cancer. ;9(11):810-820. PMC2866640, F2

Caption: Receptor tyrosine kinases (RTKs) and immunoreceptors such as the T cell receptor (TCR) activate phospholipase Cγ (PLCγ), which hydrolyses phosphatidylinositol-4,5-bisphosphate (PIP2) releasing inositol-1,4,5-triphosphate (InsP3) and diacylglycerol (DG). InsP3 and loss of calcium binding on STIM1 (stromal interaction molecule 1) induces calcium release from the endoplasmic reticulum (ER). Calcium-release-activated calcium channels (CRACs), including Orai1, are then opened, allowing a sustained influx of extracellular calcium. Calmodulin (CAM) binds calcium and in turn the phosphatase calcineurin (CaN). Binding of calcium to the calcineurin regulatory B subunit (CaNB) exposes the calmodulin-binding site on the catalytic A subunit (CaNA). An autoinhibitory sequence in calcineurin is then released from the catalytic pocket, and the phosphatase can dephosphorylate cytoplasmic nuclear factor of activated T cells (NFAT). Inactive NFAT is basally hyperphosphorylated; dephosphorylation promotes nuclear translocation and gene transcription. NFAT cooperates with multiple other transcription factors, including the activator protein 1 (AP-1) complex (Fos-Jun dimers). RTK and TCR activation also stimulates signaling through the MAPK pathway leading to AP-1 activation. The NFAT activation cycle is maintained through complex mechanisms of maintenance kinases that retain cytoplasmic hyperphosphorylated NFAT, such as casein kinase-1 (CK1) and dual-specificity tyrosine-phosphorylation regulated kinase 2 (DYRK2), as well as nuclear export kinases such as CK1, DYRK1 and GSK-3 (glycogen synthase kinase-3). These kinases are counteracted by negative regulators of calcineurin, such as DSCR1 (Down syndrome candidate region 1). Pharmacological antagonists of calcineurin, such as FK506 and cyclosporin A (CsA) are potent inhibitors of NFAT dephosphorylation and nuclear accumulation.
